PHAX: pathway-derived functional interactions
Reactome functional interaction network. Organism: Homo sapiens.

- PHAX is acted on by [activation] AAAS, NDC1, NUP107, NUP133, NUP153, NUP155, NUP160, NUP188, NUP205, NUP210, NUP214, NUP35, NUP37, NUP42, NUP43, NUP50, NUP54, NUP58, NUP62, NUP85, NUP88, NUP93, NUP98, PCF11, POM121, POM121C, RAE1, RANBP2, SEC13, SEH1L, SSU72, TPR.
- PHAX is functionally linked, without direction, to [same complex, shared input] CCNK, CCNT1, CCNT2, CDK7, CDK9, ELL, ELL2, ELL3, GTF2A1, GTF2A2, GTF2B, GTF2E1, GTF2E2, GTF2F1, GTF2F2, ICE1, ICE2, INTS1, INTS10, INTS11, INTS12, INTS13, INTS14, INTS2, INTS3, INTS4, INTS5, INTS6, INTS7, INTS8, INTS9, NABP1, NABP2, NCBP1, NCBP2, POLR2A, POLR2B, POLR2C, POLR2D, POLR2E, POLR2F, POLR2G, POLR2H, POLR2I, POLR2J, POLR2K, POLR2L, POU2F1, POU2F2, RPAP2, RPRD1A, RPRD1B, RPRD2, SNAPC1, SNAPC2, SNAPC3, SNAPC4, SNAPC5, SP1, SRRT, TAF11, TAF13, TAF5, TAF6, TAF8, TAF9, TBP, ZC3H8, ZNF143.